Category: 1q23.1
Organism: Homo sapiens
Source: CancerGeneCensus, chr band

Members (3):
- FCRL4, NTRK1, PRCC